# Chvl regulon

Organism: Sulfitobacter sp. EE-36
Source: RegPrecise 3
Regulator type: Transcription factor
Size: 7 genes in 1 operons
Method: comparative genomics reconstruction; positions are relative to the first gene's start codon

Regulated operons:
- chvI-chvG-Jann_0538-manX-EE36_04863-phbH-EE36_04853. Site: GATTCG-(12)-GATTCG at -95 (score 8.2). Genes: chvI (EE36_04883): DNA-binding response regulator ChvI; chvG (EE36_04878): Sensor histidine kinase ChvG (EC 2.7.3.-); Jann_0538 (EE36_04873): HPr kinase/phosphorylase (EC 2.7.1.-) (EC 2.7.4.-); manX (EE36_04868): Uncharacterized P-loop ATPase protein UPF0042; EE36_04863: PTS system IIA component, mannose/fructose/sorbose (Man) family; phbH (EE36_04858): Phosphocarrier protein HPr EC=2.7.11.-; EE36_04853: hypothetical protein.

Regulator family: OmpR
Regulator locus tag: EE36_04883
Regulog: Chvl - Rhodobacterales
